Regulated entity: POU3F1
Type: protein
Organism: Homo sapiens
Identifier: Q03052
Protein name: POU domain, class 3, transcription factor 1

Curated causal relations that act on it:
HMGA1 (High mobility group protein HMG-I/HMG-Y) up-regulates the activity of POU3F1 by binding.
  Evidence (PMID 7791781; Homo sapiens, U-138MG cell; 2): Direct contacts were identified between the POU domain of Tst-1/Oct-6 and a short stretch of 10 amino acids in the central portion of HMG-I/Y. In the presence of HMG-I/Y, Tst-1/Oct-6 exhibited an increased affinity for this AT-rich element.

HMGB2 (High mobility group protein B2) up-regulates the activity of POU3F1 by binding.
  Evidence (PMID 7720710; Mus musculus, S194/5.XXO-1 cell; 2): HMG2 and Oct2 interact via their HMG domains and POU homeodomains, respectively. This interaction is not restricted to Oct2, as other members of the octamer transcription factor family like Oct1 and Oct6 also interact with HMG2. The interaction with HMG2 results in a marked increase in the sequence-specific DNA binding activity of the Oct proteins